# CcpN regulon

Organism: Geobacillus kaustophilus HTA426
Source: RegPrecise 3
Regulator type: Transcription factor
Regulation mode: repressor
Size: 2 genes in 2 operons
Method: comparative genomics reconstruction; positions are relative to the first gene's start codon

Regulated operons:
Operon gapB
  Sites: AAAATATGATATACTATTTAT at -69 (score 4.8); GAAAATAGTATAACATATATG at -38 (score 4.4)
  gapB (GK2726): NADPH-dependent glyceraldehyde-3-phosphate dehydrogenase (EC 1.2.1.13)
Operon pckA
  Site: AAAATGTGTTATACTATTTTC at -55 (score 5.2)
  pckA (GK2850): Phosphoenolpyruvate carboxykinase [ATP] (EC 4.1.1.49)

Biological process: Gluconeogenesis
Regulator family: CcpN
Regulator locus tag: GK2485
Regulog: CcpN - Bacillales
